Pathway figure: Thermal Stress Triggers Broad Pocillopora damicornis Transcriptomic Remodeling, while Vibrio coralliilyticus Infection Induces a More Targeted Immuno-Suppression Response
Paper: Thermal Stress Triggers Broad Pocillopora damicornis Transcriptomic Remodeling, while Vibrio coralliilyticus Infection Induces a More Targeted Immuno-Suppression Response. Jeremie Vidal-Dupiol, et al. PLoS One. 2014;9(9):e107672. PMC4178034, Figure 3
Automatic matches of the figure's words to Homo sapiens gene names (unchecked): MYD88, TRAF6, BPI

Caption: Reconstitution of the immune pathways identified in previous studies and from the present study (see for references). Arrows highlight the average response (if any) of each pathway to each treatment or comparison. Green arrow: response to the non-virulent treatment; yellow arrow: response to the thermal stress treatment; red arrow: response to the virulent treatment; violet arrow: response to the virulence effect (the comparison between the thermal stress and the virulent treatment).
